Nucleotides in Homo sapiens
Subsystem of Chang2010_Reduced_Kidney_FBA (BioModels MODEL1011080004), a genome-scale metabolic model of Homo sapiens. It holds 9 reactions and 9 genes.

reaction | equation | compartment | EC | gene rule | PMID
ADNK1: adenosinekinase | Adenosine + ATP → ADP + AMP + H+ | cytoplasm | 2.7.1.20, 2.7.1.74 | (ADK) or (ADK) | -
ADK1: adenylatekinase | AMP + ATP → 2 ADP | cytoplasm | 2.7.4.3 | AK1 | -
NDPK1: nucleoside-diphosphatekinase(ATP:GDP) | ATP + GDP ⇌ ADP + GTP | cytoplasm | 2.7.4.6 | NME3 | -
PUNP1: purine-nucleosidephosphorylase(Adenosine) | Adenosine + Phosphate ⇌ Adenine + alpha-D-Ribose 1-phosphate | cytoplasm | 2.4.2.1 | PNP | -
ADK1m: adenylatekinase,mitochondrial | AMP + ATP ⇌ 2 ADP | mitochondrion | 2.7.4.3 | (AK4) or (AK4) or (AK4) | -
ADK3m: adentylatekinase(GTP) | AMP + GTP ⇌ ADP + GDP | mitochondrion | 2.7.4.10, 2.7.4.4 | AK3 | -
ADNCYC: adenylatecyclase | ATP → cAMP + Diphosphate | cytoplasm | 4.6.1.1 | (ADCY6) or (ADCY6) | -
PDE1: 3',5'-cyclic-nucleotidephosphodiesterase | cAMP + H2O → AMP + H+ | cytoplasm | 3.1.4.17, 3.1.4.53 | (PDE8A) or (PDE8A) or (PDE8A) or (PDE8A) or (PDE8A) | -
NTD7e: 5'-nucleotidase(AMP),extracellular | AMP + H2O → Adenosine + Phosphate | extracellular | 3.1.3.5 | NT5E | -